Bamifylline hydrochloride (USAN)
KEGG drug D03051

Properties
  Formula: C20H27N5O3. HCl
  Exact mass: 421.1881
  Mol weight: 421.92

Efficacy
  Bronchodilator, Adenosine A1 receptor antagonist

Targets
  ADORA1

Pathways of the targets
  cGMP-PKG signaling pathway (hsa04022)
  cAMP signaling pathway (hsa04024)
  Neuroactive ligand-receptor interaction (hsa04080)

Class
  Respiratory system agent
  DG01616  Xanthine derivative
  DG01609  Xanthine-type bronchodilator

Classification
  Anatomical Therapeutic Chemical (ATC) classification > R RESPIRATORY SYSTEM > R03 DRUGS FOR OBSTRUCTIVE AIRWAY DISEASES > R03D OTHER SYSTEMIC DRUGS FOR OBSTRUCTIVE AIRWAY DISEASES > R03DA Xanthines > R03DA08 Bamifylline
  Drug groups > Respiratory system agent > DG01616  Xanthine derivative > DG01609  Xanthine-type bronchodilator > DG01064  Bamifylline
  Target-based classification of drugs > G Protein-coupled receptors > Rhodopsin family > Adenosine > ADORA1

Comment
  Xanthine derivative
  ATC code: R03DA08
  Chemical structure group: DG01064

Cross-references
  CAS: 20684-06-4
  PubChem: 17397206
  LigandBox: D03051
  J-GLOBAL: J231.365K
